NNR1 (SGD:S000005144)
GO-CAM causal activity model. Organism: Saccharomyces cerevisiae S288C.

Annotated activities:
- NNR1 has NAD(P)HX epimerase activity [PMID 21994945]
- NNR1 acts in metabolite repair [PMID 21994945]
Other statements:
- NNR1 (located in cytoplasm) [PMID 14562095]
- NNR1 (located in mitochondrion) [PMID 14576278]
- NNR1 (located in mitochondrion) [PMID 16823961]